Molecular physiology regulating cold tolerance and acclimation of Caenorhabditis elegans
Molecular physiology regulating cold tolerance and acclimation of Caenorhabditis elegans. Misaki OKAHATA, et al. Proc Jpn Acad Ser B Phys Biol Sci. 2022 Mar 11;98(3):126-139. PMC8948419, F5

(Color online) A model of the tissue network required for cold tolerance. ASJ sensory neurons receive temperature and release insulin and steroid hormones that are received by the intestine. In the intestine, the insulin signaling pathway containing AGE-1, PDK-1 and AKT-1, 2 negatively regulates the nuclear shuttling DAF-16/FOXO transcriptional factor that induces expression of cold tolerance genes. The intestine affects sperm-related tissues, which in turn positively control ASJ thermosensitivity, as a feedback network when developing cold tolerance.

Text mining of the figure suggests these Caenorhabditis elegans genes: daf-28, daf-2, age-1, pdk-1, daf-16, nhr-88, nhr-114, akt-2, akt-1
Text mining of the figure suggests these Homo sapiens genes: PDK1, AKT2, AKT1
